cyclopropanated keto-meroacid AMP (2 cyclopropane rings) (cpd15967) in ModelSEED biochemistry

formula C70H127N5O8P, charge -1, mass 1196.0

BiGG kmeroacidcyc2AMP

Formed in:
- AMP + 2 H+ + cyclopropanated keto-meroacid ACP (2 cyclopropane rings) <=> ACP + cyclopropanated keto-meroacid AMP (2 cyclopropane rings) (rxn10651)
Consumed in:
- 2 H2O + carboxy hexacosanoyl-CoA + cyclopropanated keto-meroacid AMP (2 cyclopropane rings) <=> CoA + CO2 + AMP + 2 H+ + keto mycolate (2 cyclopropanated rings) (rxn10637)